Aminorex (USAN/INN)
KEGG drug D02909
Also called: Apiquel (TN)

## Properties
* Formula: C9H10N2O
* Exact mass: 162.0793
* Mol weight: 162.19

## Efficacy
* Appetite suppressant

## Interactions
* DDI search

## Class
* Gastrointestinal agent
* DG01705  Anoretic

## Classification
* Drug groups > Gastrointestinal agent > DG01705  Anoretic
* Narcotics and psychotropics in Japan [br08308.html] > Psychotropics by Cabinet order Article 3 (78 substances)

## Cross-references
* CAS: 2207-50-3
* PubChem: 17397066
* LigandBox: D02909
* J-GLOBAL: J7.360A
